Data on one enzyme class from the literature (BRENDA)
Reaction: GDP-alpha-D-mannose + [(1->2)-beta-D-mannosyl]n = GDP + [(1->2)-beta-D-mannosyl]n+1
Substrates and products in Leishmania mexicana: GDP-alpha-D-mannose + [(1->2)-beta-D-mannosyl]8 <=> GDP + [(1->2)-beta-D-mannosyl]9 [Sernee 2019]; MTP1 alone produces hyper-elongated mannogen oligomers (DP >60), while expression of MTP2 results in synthesis of a restricted pool of short mannogen oligomers (DP 2-10). Co-expression of both MTP1 and 2 results in an intermediate mannogen profile containing both short and long mannogen oligomers (DP 4 to >60) [Sernee 2019]
Function in Leishmania mexicana: physiological function (enzyme catalyzes both the sugar nucleotide-dependent biosynthesis and phosphorolytic turnover of mannogen, glycosyltransferase family 108. Isoforms MTP1 and 2 function primarily as GDPMan-dependent beta-1,2-mannosyltransferases. Parasites lacking isoforms Mtp1-7 do not induce lesions or proliferate in highly susceptible BALB/c mice. Expression of MTP1 alone or MTP1/MTP2 together in the absence of phosphorolytic Mtps exacerbates the loss of virulence phenotype, with no recovery of parasites from tissue biopsies. The mutant lacking Mtp2 does not induce lesions in BALB/c mice even when a high inoculum is used) [Sernee 2019]
Variants in Leishmania mexicana: D145N (isoform Mtp2, little effect on transferase activity) [Sernee 2019]; D94N (isoform Mtp2, complete loss of transferase activity) [Sernee 2019]; H161R (isoform Mtp2, reduced transferase activity) [Sernee 2019]

Enzyme: EC 2.4.1.374: beta-1,2-mannooligosaccharide synthase.
Class: Transferases > Glycosyltransferases > Hexosyltransferases
Synonyms: mannosyltransferase/phosphorylase, MTP1, MTP2
Protein in Leishmania mexicana: studied in [Sernee 2019]
Names used in Leishmania mexicana: mannosyltransferase/phosphorylase [Sernee 2019]; MTP1 [Sernee 2019]; MTP2 [Sernee 2019]

References:
[Sernee 2019] Sernee, M.; Ralton, J.; Nero, T.; Sobala, L.; Kloehn, J.; Vieira-Lara, M.; Cobbold, S.; Stanton, L.; Pires, D.; Hanssen, E.; Males, A.; Ward, T.; Bastidas, L.; van der Peet, P.; Parker, M.; Ascher, D.; Williams, S.; Davies, G.; McConville, M. A family of dual-activity glycosyltransferase-phosphorylases mediates mannogen turnover and virulence in Leishmania parasites (2019), Cell Host Microbe, 26, 385-399.e9 .